Transcription factor: Nfyc (nuclear transcription factor-Y gamma)
Species: Mus musculus
Database: TRRUST v2
Content: regulatory links found by sentence-based text mining and checked by hand

Activated targets (2):
- Dspp (dentin sialophosphoprotein): PMID 20843790
- Ccnd2 (cyclin D2): PMID 9339900

Targets, direction not stated (1):
- Srebf1 (sterol regulatory element binding transcription factor 1): PMID 10918064
